A compound

## Properties
Formula: C24H40O3
Exact mass: 376.2977
Mol weight: 376.57

## Reactions
Chenodeoxycholate + FADH2 <=> this compound + FAD + H2O (R03978)
this compound + NAD+ <=> 3-Oxo-5beta-cholanate + NADH + H+ (R04139, EC 1.1.1.52)
this compound + [Reduced NADPH---hemoprotein reductase] + Oxygen <=> Murideoxycholate + [Oxidized NADPH---hemoprotein reductase] + H2O (R07203, EC 1.14.14.138)
this compound + [Reduced NADPH---hemoprotein reductase] + Oxygen <=> Hyodeoxycholate + [Oxidized NADPH---hemoprotein reductase] + H2O (R07206, EC 1.14.14.57)
this compound + NADP+ <=> 3-Oxo-5beta-cholanate + NADPH + H+ (R11145, EC 1.1.1.392)
Lithocholoyl-CoA + Cholic acid <=> this compound + Choloyl-CoA (R11539, EC 2.8.3.25)

## Pathways
Secondary bile acid biosynthesis (map00121)
Bile secretion (map04976)

## Classification
Compounds with biological roles > Steroids > 24-Carbon atoms > Cholane derivatives
Lipids > ST  Sterol lipids > ST04 Bile acids and derivatives > ST0401 C24 bile acids, alcohols, and derivatives

The compound described above: Lithocholic acid
KEGG compound C03990
Also called: Lithocholate; 3alpha-Hydroxy-5beta-cholanate; 3alpha-Hydroxy-5beta-cholanic acid

## Cross-references
CAS: 434-13-9
PubChem: 6705
LIPIDMAPS: LMST04010003
PDB-CCD: 4OA[PDBj]
NIKKAJI: J1.532F
